# PLS3
Organism: Homo sapiens
Identifier: P13797
Protein name: Plastin-3

Regulation collected from pathway and interaction resources:
- ATM (Serine-protein kinase ATM) acts on PLS3 [SPIKE; PMID 17525332]
- AR (Androgen receptor) regulates transcription of PLS3 [HTRIdb; PMID 20610535]
- CTNNB1 (Catenin beta-1) induces transcription of PLS3 [TFactS; PMID 12782598]
- E2F4 (Transcription factor E2F4) regulates transcription of PLS3 [HTRIdb; PMID 17531812]
- Binding partners, no direction known: ATXN2 [HPRD, SPIKE; PMID 16115810, 17145710]

Intercellular roles and location: intracellular